Reaction: uridine + NH4(+) = cytidine
Not balanced or not checked.
Compounds:
- uridine (MNXM1103104; chebi:16704), C9H12N2O6, charge 0, SMILES O=C1C=CN([C@@H]2O[C@H](CO)[C@@H](O)[C@H]2O)C(=O)N1
- NH4(+) (MNXM729302; chebi:28938), H4N, charge 1, SMILES [H][N+]([H])([H])[H]
- cytidine (MNXM1363925; chebi:17562), C9H13N3O5, charge 0, SMILES NC1=NC(=O)N([C@@H]2O[C@H](CO)[C@@H](O)[C@H]2O)C=C1

The same reaction in each source database:
- ModelSEED: Cytidine = NH3 + Uridine

Names: CYTIDEAM2-RXN; reac_254

Source identifiers: ModelSEED rxn30637
MetaNetX MNXR179315
